Homoserine O-acetyltransferase (gene METAA, UniProt M9SGV8, HMDBP13994); also called HAT, Homoserine transacetylase, HTA

Organism: Candidatus Methanomethylophilus alvi Mx1201
EC: 2.3.1.31
Specific function: Transfers an acetyl group from acetyl-CoA to L-homoserine, forming acetyl-L-homoserine.
Domains: HTS (PF04204)

Pathways
Biosynthesis of amino acids (map01230); Biosynthesis of secondary metabolites (map01110); Cysteine and methionine metabolism (map00270); L-methionine biosynthesis via de novo pathway; Sulfur metabolism (map00920)

Gene Ontology
Biological process: L-methionine biosynthetic process from homoserine via O-succinyl-L-homoserine and cystathionine
Cellular component: cytoplasm
Molecular function: homoserine O-acetyltransferase activity; homoserine O-succinyltransferase activity

References
PMID 28581482, PMID 23209209